JNJ-42165279
Type: synthetic organic

Targets:
- Fatty acid amide hydrolase [Faah] (inhibitor, inhibition; pIC50 6.5; rat)
- Fatty acid amide hydrolase [FAAH] (inhibitor, inhibition; pIC50 7.1; human)